3-O-beta-D-brassicasterol-glucoside (cpd23726) in ModelSEED biochemistry

formula C34H56O6, charge 0, mass 560.0; SMILES CC(C)[C@@H](C)/C=C/[C@@H](C)[C@H]1CC[C@H]2[C@@H]3CC=C4C[C@@H](O[C@@H]5O[C@H](CO)[C@@H](O)[C@H](O)[C@H]5O)CC[C@]4(C)[C@H]3CC[C@]12C; InChIKey ILUZPRRJJSFYEH-OBNQGTFASA-N

Synonyms: 3-O-beta-D-glucosyl-brassicasterol; beta-D-glucopyranoside, (3beta,22E)-ergosta-5,22-dien-3-yl; brassicasterol 3-O-beta-D-glucoside; brassicasterol 3-beta-D-glucoside

MetaCyc CPD-13084; ChEBI 145041

Formed in:
- Brassicasterol + UDP-GLUCOSE <=> UDP + H+ + 3-O-beta-D-brassicasterol-glucoside (rxn22408, EC 2.4.1.173)
- UDP-glucose + Brassicasterol <=> UDP + H+ + 3-O-beta-D-brassicasterol-glucoside (rxn37105, EC 2.4.1.173)